Organism: Bdellovibrio bacteriovorus (strain ATCC 15356 / DSM 50701 / NCIMB 9529 / HD100)

Sub-pathway: (S)-tetrahydrodipicolinate from L-aspartate
Step 3 of 4: 4-hydroxy-tetrahydrodipicolinate synthase, gene dapA (Bd0046), UniProt Q6MRM9, EC 4.3.3.7
  L-aspartate 4-semialdehyde + pyruvate = (2S,4S)-4-hydroxy-2,3,4,5-tetrahydrodipicolinate + H2O + H(+) [RHEA:34171]
  Location: Cytoplasm
  Function: Catalyzes the condensation of (S)-aspartate-beta-semialdehyde [(S)-ASA] and pyruvate to 4-hydroxy-tetrahydrodipicolinate (HTPA).
  Evidence for the pathway: by sequence model
Step 4 of 4: 4-hydroxy-tetrahydrodipicolinate reductase, gene dapB (Bd0047), UniProt Q6MRM8, EC 1.17.1.8
  (S)-2,3,4,5-tetrahydrodipicolinate + NAD(+) + H2O = (2S,4S)-4-hydroxy-2,3,4,5-tetrahydrodipicolinate + NADH + H(+) [RHEA:35323]
  (S)-2,3,4,5-tetrahydrodipicolinate + NADP(+) + H2O = (2S,4S)-4-hydroxy-2,3,4,5-tetrahydrodipicolinate + NADPH + H(+) [RHEA:35331]
  Location: Cytoplasm
  Function: Catalyzes the conversion of 4-hydroxy-tetrahydrodipicolinate (HTPA) to tetrahydrodipicolinate.
  Evidence for the pathway: by sequence model

Pathway: L-lysine biosynthesis via DAP pathway (amino-acid biosynthesis) in Bdellovibrio bacteriovorus (strain ATCC 15356 / DSM 50701 / NCIMB 9529 / HD100).
